Transport systems of one family in the Transporter Classification Database (Putative transport proteins).

Uncharacterized protein of 123 aas and 4 TMSs
  Example: UP of Candidatus Prometheoarchaeum syntrophicum
  Protein: WP_147664311 - WP_147664311.1 hypothetical protein - Candidatus Prometheoarchaeum syntrophicum - 4 TMS

Uncharacterized protein of 108 aas and 4 TMSs.
  Example: UP of Jeotgalibaca dankookensis
  Protein: WP_062468930.1 - hypothetical protein - Jeotgalibaca dankookensis - 4 TMS

Uncharacterized protein of123 aas and 4 TMSs
  Example: UP of Candidatus Cloacimonas acidaminovorans
  Protein: WP_044279088.1 - hypothetical protein - Candidatus Cloacimonas acidaminovorans - 4 TMS

Uncharacterized protein of 143 aas and 4 TMSs
  Example: UP of Candidatus Magnetaquicoccus inordinatus
  Protein: WP_130471987.1 - hypothetical protein - Candidatus Magnetaquicoccus inordinatus - 4 TMS

Uncharacterized protein of 120 aas and 4 TMSs
  Example: UP of Methanoregula formicica
  Protein: WP_015285929.1 - hypothetical protein - Methanoregula formicica - 4 TMS

This is The 4 TMS Uncharacterized Archaeal/Bacterial Protein-14 (UABP14) Family (TC 9.B.403).